Organism: Homo sapiens

Receptors in cell-cell communication lists:
1. ADAM9 (Disintegrin and metalloproteinase domain-containing protein 9): listed by Cellinker (via LIANA), HPMR (via LIANA); most lists have ligand and receptor the other way round

Ligand: ITGB5
Protein name: Integrin beta-5